MNXR164470: reaction in the MetaNetX namespace

Reaction: (indol-3-yl)acetonitrile + an oxidized flavin = a reduced flavin + dehydro(indole-3-yl)acetonitrile
Not balanced or not checked.
Compounds:
- (indol-3-yl)acetonitrile (MNXM1746; chebi:17566), C10H8N2, charge 0, SMILES N#CCC1=CNC2=C1C=CC=C2
- an oxidized flavin (MNXM729100; chebi:60531), C12H8N4O2*, charge -1, SMILES [*]N1C2=CC(C)=C(C)C=C2N=C2C(=O)[N-]C(=O)N=C21
- a reduced flavin (MNXM728238; chebi:62787), C12H11N4O2*, charge 0, SMILES [*]N1C2=CC(C)=C(C)C=C2NC2=C1NC(=O)NC2=O
- dehydro(indole-3-yl)acetonitrile (MNXM819105; metacycM:CPD-21440), C10H6N2, charge 0, SMILES N#C/C=C1\C=NC2=C1C=CC=C2

The same reaction in each source database:
- MetaCyc RXN-19834: (indol-3-yl)acetonitrile + an oxidized [NADPH-hemoprotein reductase] => dehydro(indole-3-yl)acetonitrile + a reduced [NADPH-hemoprotein reductase]
